Vimentin (VIM, UniProt P08670)

Organism: Homo sapiens

Function:
Vimentins are class-III intermediate filaments found in various non-epithelial cells, especially mesenchymal cells

Reactions it takes part in:
TGF-beta receptor type-1 + Vinculin + E-Cadherin => MMP-9 + Vimentin + E-Cadherin
TGF-beta receptor type-1 + Vinculin + E-Cadherin => MMP-9 + Vimentin; catalysed by 	 3,4-dihydroxy 2-butanone 4-phosphate synthase
TGF-beta receptor type-1 + Vinculin + E-Cadherin => MMP-9 + Vimentin